Organism: Homo sapiens

Ligands in cell-cell communication lists:
- BMP4 (Bone morphogenetic protein 4): listed by Qiao 2014

Receptor: ZFYVE9
Protein name: Zinc finger FYVE domain-containing protein 9